2-hexadecanoyl-sn-glycero-3-phosphocholine + eicosanoyl-CoA = 1-eicosanoyl-2-hexadecanoyl-sn-glycero-3-phosphocholine + CoA
Rhea reaction RHEA:87419

Left side:
- 2-hexadecanoyl-sn-glycero-3-phosphocholine [2-palmitoyl-sn-glycero-3-phosphocholine]: CHEBI:76078; formula C24H50NO7P, charge 0; SMILES CCCCCCCCCCCCCCCC(=O)O[C@H](CO)COP(=O)([O-])OCC[N+](C)(C)C
- eicosanoyl-CoA [icosanoyl-CoA(4−)]: CHEBI:57380; formula C41H70N7O17P3S, charge -4; SMILES CCCCCCCCCCCCCCCCCCCC(=O)SCCNC(=O)CCNC(=O)[C@H](O)C(C)(C)COP(=O)([O-])OP(=O)([O-])OC[C@H]1O[C@@H](n2cnc3c(N)ncnc32)[C@H](O)[C@@H]1OP(=O)([O-])[O-]
Right side:
- 1-eicosanoyl-2-hexadecanoyl-sn-glycero-3-phosphocholine [1-icosanoyl-2-palmitoyl-sn-glycero-3-phosphocholine]: CHEBI:75294; formula C44H88NO8P, charge 0; SMILES CCCCCCCCCCCCCCCCCCCC(=O)OC[C@H](COP(=O)([O-])OCC[N+](C)(C)C)OC(=O)CCCCCCCCCCCCCCC
- CoA [coenzyme A(4−)]: CHEBI:57287; formula C21H32N7O16P3S, charge -4; SMILES CC(C)(COP(=O)([O-])OP(=O)([O-])OC[C@H]1O[C@@H](n2cnc3c(N)ncnc32)[C@H](O)[C@@H]1OP(=O)([O-])[O-])[C@@H](O)C(=O)NCCC(=O)NCCS
Status: approved, chemically balanced.
Specific form of: a 2-acyl-sn-glycero-3-phosphocholine + an acyl-CoA = a 1,2-diacyl-sn-glycero-3-phosphocholine + CoA (RHEA:10332)

Literature: PMID:41478358
